Reaction catalysed:
- gamma-L-glutamyl-L-cysteine + beta-alanine + ATP = gamma-L-glutamyl-L-cysteinyl-beta-alanine + ADP + phosphate + H(+)
Rhea reactions: gamma-L-glutamyl-L-cysteine + beta-alanine + ATP = gamma-L-glutamyl-L-cysteinyl-beta-alanine + ADP + phosphate + H(+) (RHEA:17993)

This is EC 6.3.2.23, homoglutathione synthase.
Other names: beta-alanine specific hGSH synthetase; homoglutathione synthetase
Class: Ligases (EC 6.-.-.-) > Forming carbon-nitrogen bonds (EC 6.3.-.-) > Acid--amino-acid ligases (peptide synthases) (EC 6.3.2.-)
Comments:
- Not identical with EC 6.3.2.3.
